MNXR204062: reaction in the MetaNetX namespace

Reaction: 6-hydroxy-fluvastatin (MNXM1581264) [side 1] + H(+) (MNXM1) [side 2] + ADP (MNXM40333) [side 2] + phosphate (MNXM9) [side 2] = 6-hydroxy-fluvastatin (MNXM1581264) [side 2] + ATP (MNXM3) [side 2] + H2O (WATER) [side 2]
Mass and charge balanced. Transport between compartments.
Compounds:
- 6-hydroxy-fluvastatin (MNXM1581264; vmhM:6ohfvs), C24H25FNNaO5, charge 0, SMILES CC(C)N1C2=C(C([O-])=CC=C2)C(C2=CC=C(F)C=C2)=C1C=CC(O)CC(O)CC(=O)O.[Na+]
- H(+) (MNXM1; mnx:PROTON), H, charge 1, SMILES [H+]
- ADP (MNXM40333; chebi:456216), C10H12N5O10P2, charge -3, SMILES NC1=NC=NC2=C1N=CN2[C@@H]1O[C@H](COP(=O)([O-])OP(=O)([O-])[O-])[C@@H](O)[C@H]1O
- phosphate (MNXM9; chebi:43474), HO4P, charge -2, SMILES [H]OP(=O)([O-])[O-]
- ATP (MNXM3; chebi:30616), C10H12N5O13P3, charge -4, SMILES NC1=NC=NC2=C1N=CN2[C@@H]1O[C@H](COP(=O)([O-])OP(=O)([O-])OP(=O)([O-])[O-])[C@@H](O)[C@H]1O
- H2O (WATER; mnx:WATER), H2O, charge 0, SMILES [H]O[H]

The same reaction in each source database:
- VMH 6OHFVSteb: Water [cytosol] + ATP [cytosol] + 6-hydroxy-fluvastatin [cytosol] => h [cytosol] + ADP [cytosol] + hydrogenphosphate [cytosol] + 6-hydroxy-fluvastatin [extracellular]
